Curated chemical-gene interactions, Comparative Toxicogenomics Database
Organism: Danio rerio

Effects on cell and tissue processes:
- 3-Pyridinecarboxylic acid, 1,4-dihydro-2,6-dimethyl-5-nitro-4-(2-(trifluoromethyl)phenyl)-, Methyl ester inhibits the reaction [Calcium inhibits the reaction [the compound results in decreased anterior lateral line neuromast development]], in Embryo, Nonmammalian (PMID 38563869)
- Calcium inhibits the reaction [the compound results in decreased anterior lateral line neuromast development], in Embryo, Nonmammalian (PMID 38563869)
- the compound results in decreased anterior lateral line neuromast development, in Embryo, Nonmammalian (PMID 38563869)
- Verapamil inhibits the reaction [the compound results in decreased anterior lateral line neuromast development], in Embryo, Nonmammalian (PMID 38563869)
- Verapamil promotes the reaction [Calcium inhibits the reaction [the compound results in decreased anterior lateral line neuromast development]], in Embryo, Nonmammalian (PMID 38563869)
- 3-Pyridinecarboxylic acid, 1,4-dihydro-2,6-dimethyl-5-nitro-4-(2-(trifluoromethyl)phenyl)-, Methyl ester inhibits the reaction [Calcium inhibits the reaction [the compound results in decreased anterior lateral line neuromast hair cell differentiation]], in Embryo, Nonmammalian (PMID 38563869)
- Calcium inhibits the reaction [the compound results in decreased anterior lateral line neuromast hair cell differentiation], in Embryo, Nonmammalian (PMID 38563869)
- the compound results in decreased anterior lateral line neuromast hair cell differentiation, in Embryo, Nonmammalian (PMID 38563869)
- Verapamil inhibits the reaction [the compound results in decreased anterior lateral line neuromast hair cell differentiation], in Embryo, Nonmammalian (PMID 38563869)
- Verapamil promotes the reaction [Calcium inhibits the reaction [the compound results in decreased anterior lateral line neuromast hair cell differentiation]], in Embryo, Nonmammalian (PMID 38563869)
- Calcium inhibits the reaction [the compound results in increased cell death], in Hair, Cells (PMID 25556122)
- Edetic Acid inhibits the reaction [the compound results in increased cell death], in Hair, Cells (PMID 25556122)
- the compound results in increased cell death, in Hair, Cells (PMID 25556122)
- the compound results in increased positive regulation of cell death, in Lateral Line System, Mechanoreceptors (PMID 30626089)
- Plant Oils inhibits the reaction [the compound results in increased positive regulation of cell death], in Lateral Line System, Mechanoreceptors (PMID 30626089)
- 3-Pyridinecarboxylic acid, 1,4-dihydro-2,6-dimethyl-5-nitro-4-(2-(trifluoromethyl)phenyl)-, Methyl ester affects the reaction [Calcium inhibits the reaction [[the compound results in increased reactive oxygen species metabolic process] which results in increased abundance of Reactive Oxygen Species]], in Embryo, Nonmammalian, Sense Organs, Intracellular Space (PMID 38563869)
- Calcium inhibits the reaction [[the compound results in increased reactive oxygen species metabolic process] which results in increased abundance of Reactive Oxygen Species], in Embryo, Nonmammalian, Sense Organs, Intracellular Space (PMID 38563869)
- the compound results in increased reactive oxygen species metabolic process, in Embryo, Nonmammalian, Sense Organs, Intracellular Space (PMID 38563869)
- [the compound results in increased reactive oxygen species metabolic process] which results in increased abundance of Reactive Oxygen Species, in Embryo, Nonmammalian, Sense Organs, Intracellular Space (PMID 38563869)
- Verapamil promotes the reaction [Calcium inhibits the reaction [[the compound results in increased reactive oxygen species metabolic process] which results in increased abundance of Reactive Oxygen Species]], in Embryo, Nonmammalian, Sense Organs, Intracellular Space (PMID 38563869)
- Calcium inhibits the reaction [the compound results in decreased startle response], in Embryo, Nonmammalian (PMID 38563869)
- the compound results in decreased startle response, in Embryo, Nonmammalian (PMID 38563869)
- Verapamil inhibits the reaction [the compound results in decreased startle response], in Embryo, Nonmammalian (PMID 38563869)
- [Calcium affects xenobiotic transport] which affects the uptake of the compound, in Embryo, Nonmammalian, Sense Organs (PMID 38563869)
- Verapamil affects the reaction [[Calcium affects xenobiotic transport] which affects the uptake of the compound], in Embryo, Nonmammalian, Sense Organs (PMID 38563869)

Compound: Neomycin (MeSH D009355)
